Pathway: GMP biosynthesis
Organism: Pyrobaculum aerophilum (strain ATCC 51768 / DSM 7523 / JCM 9630 / CIP 104966 / NBRC 100827 / IM2)

Class: Purine metabolism

Sub-pathway: GMP from XMP (L-Gln route)
Step 1 of 1: GMP synthase [glutamine-hydrolyzing], gene guaA (PAE3369), UniProt Q8ZT92, EC 6.3.5.2
  XMP + L-glutamine + ATP + H2O = GMP + L-glutamate + AMP + diphosphate + 2 H(+) [RHEA:11680]
  Evidence for the pathway: by sequence model
